RBBP6 (Homo sapiens): relations recorded in Comparative Toxicogenomics Database
Gene-to-gene relations here were derived automatically, often by joining two papers through a shared chemical. They need not mean that one gene acts on the other.

RBBP6 has its expression controlled by NOG [PMID 27188386].
RBBP6 has its state changed by OGA.
RBBP6 is affected by 17beta-estradiol [PMID 17404688, 19167446]; 2-methylcholine [PMID 21179406]; Aroclor 1254 [PMID 16934159, 23650126]; CGP 52608 [PMID 28238834]; FR900359 [PMID 37730182]; Lactic Acid [PMID 30851411]; MeIQx [PMID 20816883]; Mecamylamine [PMID 12588870]; N-methyl-4-phenylpyridinium [PMID 12710931]; Nicotine [PMID 12588870, 16949557]; Selenium [PMID 19244175]; Silver [PMID 26014281]; U0126 [PMID 12710931]; Vitamin E [PMID 19244175]; Zinc deficiency [PMID 18593933]; aflatoxin B1 [PMID 19770486, 21641981]; benzo[a]pyrene [PMID 19770486, 20064835, 20106945, 21632981]; benzo[a]pyrene diol epoxide I [PMID 19150397, 20018196]; cadmium atom [PMID 35301059]; caffeine [PMID 35688186]; cannabidiol [PMID 27918106]; carbamazepine [PMID 25979313]; copper(II) oxide [PMID 22077320]; copper(II) sulfate [PMID 19549813]; coumarin [PMID 35688186].
RBBP6 is affected by crocidolite asbestos [PMID 18687144, 25351596]; cyclosporin A [PMID 25562108]; daunorubicin [PMID 12656675]; deoxynivalenol [PMID 31863870]; disodium selenite [PMID 16705456]; dorsomorphin [PMID 27188386]; doxorubicin [PMID 29803840]; enzyme inhibitor [PMID 23301498]; formaldehyde [PMID 17938736]; hydrogen peroxide [PMID 20044591]; leflunomide [PMID 28988120]; menadione [PMID 20044591]; methylmercury chloride [PMID 28001369]; progesterone [PMID 17404688]; quercetin [PMID 21632981]; ribonucleotide; rotenone [PMID 29331484]; silicon dioxide [PMID 25351596]; torcetrapib [PMID 23228038]; trichostatin A [PMID 24935251, 26272509, 27188386, 28542535]; tubocurarine [PMID 12588870]; urethane [PMID 28818685]; ursodeoxycholic acid [PMID 18422935]; valproic acid [PMID 23179753, 24383497, 25979313, 27188386].
RBBP6 is in a complex with RORA.